Organism: Pseudomonas aeruginosa PAO1
Location: Cytoplasmic
General function: regulation of transcription, DNA-templated
Specific function: sequence-specific DNA binding transcription factor activity

Gene Ontology
Function: sequence-specific DNA binding transcription factor activity
Process: regulation of transcription, DNA-templated

Protein: probable transcriptional regulator (PA3630)